RIF2 regulon
Saccharomyces cerevisiae S288c, YEASTRACT+

Systematic name: YLR453C
Product: Rif2p
Targets: 74 genes: 0 with DNA binding evidence, 74 with expression evidence, 0 with both
Sign: positive means that the factor raises the gene's expression

Microarray analysis - WT vs TF Deletion (indirect evidence; Reimand 2010, PMID 20385592). Strain BY4741; S288C; R1158. Condition: Standard YPD conditions Dataset ewxtracted from The Longhorn Array Database (LAD). Transcription factor gene deletion. Genes positively regulated (38):
PAU8, TSC10, LDB17, TAF12, SWI5, FPR2, PAU10, YFL068W, YFR006W, PAU1, MTC1, RPT1, SRL3, ERF2, SFH1, BUD8, RIF2, ERO1, CAC2, UBX2, ORC5, RHO5, YDJ1, COG5, PAU6,
MCH4, AKR2, WHI2, SCD5, MIP1, YOR389W, YRF1-7, NAB3, GUP2, TFB2, TIM50, SWI1, YBR012C

Microarray analysis - WT vs TF Deletion (indirect evidence; Reimand 2010, PMID 20385592). Strain BY4741; S288C; R1158. Condition: Standard YPD conditions Dataset ewxtracted from The Longhorn Array Database (LAD). Transcription factor gene deletion. Genes negatively regulated (36):
YBR090C, OCA4, YDR131C, MHR1, PEP7, CTS2, RAD30, MEI4, VFA1, YER188W, YGL188C, PRM8, YGR073C, RTC3, SPL2, COX5B, PRI1, FBP26, RRN7, JHD2, CBT1, MTC2, TMA19, SPO14, ASP3-1,
ASP3-2, YLR232W, NDL1, ECI1, CIS1, RCH1, HER2, PTH4, DDL1, REV3, YTA6
